Chalcones
organism not stated, Comparative Toxicogenomics Database, MeSH D047188

Chalcones results in decreased susceptibility to protein:
- TNF (PMID 22410118)

Interactions in context:
- Chalcones inhibits the reaction [TNF protein results in increased expression of CCL2 mRNA] (PMID 22410118)
- Chalcones inhibits the reaction [TNF protein results in increased expression of CCL2 protein] (PMID 22410118)
- Chalcones inhibits the reaction [TNF protein results in increased expression of CXCL8 mRNA] (PMID 22410118)
- Chalcones inhibits the reaction [TNF protein results in increased secretion of CXCL8 protein] (PMID 22410118)
- Chalcones inhibits the reaction [TNF protein results in increased expression of ICAM1 mRNA] (PMID 22410118)
- Chalcones analog inhibits the reaction [[Lipopolysaccharides co-treated with IFNG protein] results in increased activity of and results in increased expression of NOS2 protein] (PMID 21734629)
